Reactions and enzymes of one metabolic pathway
1. (13E)-8alpha-hydroxylabd-13-en-15-yl diphosphate = geranylgeranyl diphosphate + H2O
   enzyme: copal-8-ol diphosphate hydratase (EC 4.2.1.133); alpha-copaene synthase (EC 4.2.3.133) [Arabidopsis thaliana TPS21]
   note: natural substrates
   ids: MetaCyc RXN-11772; BRENDA BR50121
2. (13E)-8alpha-hydroxylabd-13-en-15-yl diphosphate = manoyl oxide + diphosphate
   enzyme: miltiradiene synthase (EC 4.2.3.131); manoyl oxide synthase (EC 4.2.3.190)
   note: natural substrates
   ids: MetaCyc RXN-11774; BRENDA BR52218
3. (13E)-8alpha-hydroxylabd-13-en-15-yl diphosphate + H2O + reduced two electron carrier = labd-13-en-8alpha-,15 diol + diphosphate + oxidized electron carrier
   enzyme: no enzyme assigned
   note: natural substrates, generic
   ids: MetaCyc RXN-11773
4. (13E)-8alpha-hydroxylabd-13-en-15-yl diphosphate = 13-epi manoyl oxide + diphosphate
   enzyme: no enzyme assigned
   note: This is a predicted reaction based on product identification, and further characterization is underway |CITS: [20595348]|.; natural substrates
   ids: MetaCyc RXN-11775
Gene names in square brackets are Swiss-Prot proteins with that EC number.

Pathway: labdane-type diterpenes biosynthesis (MetaCyc pathway; reactions matched in BKMS-react)